SynGO synapse annotation of Itsn1
GO-CAM causal activity model. Organism: Rattus norvegicus.
Rationale: In fig 7, the authors show that intersection 1-long isoform co-localizes with actin in the post-synapse. intersectin 1-l is a known actin binding protein.. Experimental description: From the experimental procedures, "Experiments were performed on primary hippocampal cultures from E18 rats..".
Gene products: Itsn1

Annotated activities:
1. activity of Itsn1 [PMID 19258322]
   occurs in: postsynaptic actin cytoskeleton (part of glutamatergic synapse (part of hippocampal formation)) [PMID 19258322]